Pathway figure: Immunomodulatory properties of craniofacial MSCs
Paper: Interplay between craniofacial stem cells and immune stimulus. Ruili Yang, et al. Stem Cell Res Ther. 2017;8:147. PMC5482950, F1

Caption: Immunomodulatory properties of craniofacial MSCs. Craniofacial MSCs target several subsets of innate and adaptive immune cells, including helper T-lymphocytes (Ths), CD8+ T cells, dentritic cells (DCs), macrophages, mast cells, and regulatory T-lymphocytes (Treg). These effects may be mediated by soluble factors secreted by MSCs, such as prostaglandin E2 (PGE2), transforming growth factor-β1 (TGF-β), nitric oxide (NO), and indoleamine 2,3-dioxygenase (IDO), or in a cell-cell contact-dependent manner, inducing T-cell apoptosis through the Fas/FasL pathway. GM-CSF granulocyte-macrophage colony stimulating factor, IFN interferon, IL interleukin
